Factor-Xa (cpd27053) in ModelSEED biochemistry

Synonyms: a factor Xa; activated factor X

MetaCyc Factor-Xa

Formed in:
- Factor-X <=> Factor-Xa (rxn18090, EC 3.4.21.22)
- H2O + Factor-X <=> Factor-Xa (rxn18123, EC 3.4.21.21, 3.4.21.22)